MNXR190377: androstenedione:acceptor Delta1-oxidoreductase

Reaction: AH2 (MNXM1102421) + androsta-1,4-diene-3,17-dione (MNXM3538) = A (MNXM35) + androst-4-ene-3,17-dione (MNXM730402)
Not balanced or not checked.
Compounds:
- AH2 (MNXM1102421; seedM:cpd11610)
- androsta-1,4-diene-3,17-dione (MNXM3538; chebi:40799), C19H24O2, charge 0, SMILES C[C@]12C=CC(=O)C=C1CC[C@@H]1[C@@H]2CC[C@]2(C)C(=O)CC[C@@H]12
- A (MNXM35; chebi:13193), H4*, charge 0, SMILES [H][*]([H])([H])[H]
- androst-4-ene-3,17-dione (MNXM730402; chebi:16422), C19H26O2, charge 0, SMILES C[C@]12CCC(=O)C=C1CC[C@@H]1[C@@H]2CC[C@]2(C)C(=O)CC[C@@H]12
EC numbers: 1.3.99.4 (3-oxosteroid 1-dehydrogenase)

The same reaction in each source database:
- ModelSEED rxn16722 (androstenedione:acceptor Delta1-oxidoreductase; R09884): Androstenedione + A = AH2 + Androsta-1,4-diene-3,17-dione
